MNXR177986: SHIKIMATE-PQQ-RXN.c

Reaction: a quinone (MNXM2499) + shikimate (MNXM602) = 3-dehydroshikimate (MNXM611) + Reduced-Quinones (MNXM681097)
Mass and charge balanced.
EC numbers: 1.1.5.8 (quinate/shikimate dehydrogenase (quinone))

The same reaction in each source database:
- ModelSEED rxn27111 (SHIKIMATE-PQQ-RXN.c): Shikimate + Quinones = 3-Dehydroshikimate + Reduced-Quinones
- ModelSEED rxn27157 (SHIKIMATE-PQQ-RXN.e): Shikimate + Quinones = 3-Dehydroshikimate + Reduced-Quinones
